Automatic matches of the figure's words to Homo sapiens gene names (unchecked): NADK2, NMNAT1, NMNAT3, NMNAT2, NADSYN1, NAPRT, CD38, PNP, NNMT, NAMPT

Caption: Intracellular NAD+ metabolism in eukaryotic cells. NAD+ can be synthesised from tryptophan, through the de novo KP. NAM, NA, NR, and NAR can act as NAD+ precursors via the salvage pathway. NAM can be converted to NMN by the enzyme NAMPT which is then converted to NAD+ by nicotinamide mononucleotide adeny-lyltransferase (NMNAT1–3). NAM can be methylated to N-methyl-nicotinamide (MeNAM) as a waste product by the catalytic activity of nicotinamide N-methyltransferase (NNMT). NAD+ can also be reduced to NADH, phosphorylated to NADP+ and further reduced to NADPH in reactions involving NAD kinases (NADK1,2). NAD+ can also be consumed by PARPs, Sirtuins, and CD38 NAD+ glycohydrolases to form NAM. NA can be metabolised to NAMN by the enzyme NAPRT which is then converted to NAD+ by the action of NMNAT1–3. NAR can be converted to NAMN required for NAD+ synthesis via the activity of nicotinamide riboside kinases (NRK1,2). NRK1,2 are also required for the conversion of NR to NMN and leading to NAD+ synthesis. NAR can also form NA via the action of purine nucleoside phosphorylase (PNP). PNP also converts NR to NAM
Paper: Quantifying the cellular NAD+ metabolome using a tandem liquid chromatography mass spectrometry approach. Sonia Bustamante, et al. Metabolomics. 2017 Dec 23;14(1):15-15. PMC6519110, Fig. 1
Pathway figure: Intracellular NAD+ metabolism in eukaryotic cells
